EC 3.4.22.8: clostripain

Reaction catalysed:
- Preferential cleavage: Arg-|-Xaa, including Arg-|-Pro bond, but not Lys-|-Xaa
Other names: clostridiopeptidase B
Comments:
- From the bacterium Clostridium histolyticum.
- Activated by calcium; inhibited by EDTA.
- Belongs to peptidase family C11.
- Formerly EC 3.4.4.20.
Class: Hydrolases (EC 3.-.-.-) > Acting on peptide bonds (peptidases) (EC 3.4.-.-) > Cysteine endopeptidases (EC 3.4.22.-)

Swiss-Prot proteins (1 in 1 organisms):
- Hathewaya histolytica (Clostridium histolyticum): cloSI (P09870)
